Organism: Clostridium perfringens (strain ATCC 13124 / DSM 756 / JCM 1290 / NCIMB 6125 / NCTC 8237 / Type A)

Sub-pathway: 1-deoxy-D-xylulose 5-phosphate from D-glyceraldehyde 3-phosphate and pyruvate
Step 1 of 1: 1-deoxy-D-xylulose-5-phosphate synthase, gene dxs (CPF_2073), UniProt Q0TPD8, EC 2.2.1.7
  D-glyceraldehyde 3-phosphate + pyruvate + H(+) = 1-deoxy-D-xylulose 5-phosphate + CO2 [RHEA:12605]
  Cofactors: Mg(2+), thiamine diphosphate
  Function: Catalyzes the acyloin condensation reaction between C atoms 2 and 3 of pyruvate and glyceraldehyde 3-phosphate to yield 1-deoxy-D-xylulose-5-phosphate (DXP).
  Evidence for the pathway: by sequence model

Pathway: 1-deoxy-D-xylulose 5-phosphate biosynthesis (metabolic intermediate biosynthesis) in Clostridium perfringens (strain ATCC 13124 / DSM 756 / JCM 1290 / NCIMB 6125 / NCTC 8237 / Type A).
